A KEGG ortholog group

[Pathways]
- MAPK signaling pathway (map04010)
- Ras signaling pathway (map04014)
- Rap1 signaling pathway (map04015)
- HIF-1 signaling pathway (map04066)
- PI3K-Akt signaling pathway (map04151)

[Functional classification]
- KEGG Orthology (KO) > Brite Hierarchies > Protein families: signaling and cellular processes > Cytokines and neuropeptides
- Cytokines and neuropeptides > Cytokines > Growth factors (RTK binding)

This ortholog is angiopoietin 4.
KEGG ortholog K05467
Symbol: ANGPT4

[Genes in model organisms]
- Homo sapiens (human): ANGPT4
- Mus musculus (house mouse): Angpt4
- Rattus norvegicus (rat): Angpt4

[References]
- Tsigkos S et al. Angiopoietins in angiogenesis and beyond. Expert Opin Investig Drugs 12:933-41 (2003) doi:10.1517/13543784.12.6.933
- Valenzuela DM et al. Angiopoietins 3 and 4: diverging gene counterparts in mice and humans. Proc Natl Acad Sci U S A 96:1904-9 (1999) doi:10.1073/pnas.96.5.1904
